SEPT5: innate immunity interactions
Curated in InnateDB. Organism: Homo sapiens.

- APP interacts with SEPT5 (physical association). protein array, PMID 21832049